Pathway figure: RTK-PI3K-AKT signaling pathway
Paper: BRAIN OVERGROWTH IN DISORDERS OF RTK-PI3K-AKT SIGNALING: A MOSAIC OF MALFORMATIONS. Robert F. Hevner. Semin Perinatol. ;39(1):36-43. PMC4268391, F1
Candidate Homo sapiens genes, from OCR of the figure and alias matching: IGF1R, PTEN, TSC2, TSC1, RHEB, MYC, MTOR

Caption: The RTK-PI3K-AKT signaling pathway. Growth factors bind RTKs such as FGFRs and IGF1R, leading to activation of PI3K, then AKT, then multiple divergent downstream pathways. RTKs can also activate the parallel Ras-Raf-MEK-ERK cascade, illustrated for comparison.
